Alcohol, stem cells and cancer
Alcohol, stem cells and cancer. Shoujun Gu, et al. Genes Cancer. 2017 Sep;8(9-10):695-700. PMC5724803, F1

. Schematic diagram of TGF-β/FA pathway dependent regulation on liver stem cells.

Text mining of the figure suggests these Mus musculus genes: fa, Smad2, Smad4
